Source: MetaCyc pathway diagram

Processes:
1. phe => ammonium + trans-cinnamate
   catalysed by: phenylalanine ammonia-lyase; EncP; phenylalanine/tyrosine ammonia-lyase; PAL1
2. 2 H2O + trans-cinnamate + NAD+ => 2 H+ + NADH + acetate + benzoate
3. pyruvate + benzoate => CO2 + 1-phenylpropane-1,2-dione
4. 1-phenylpropane-1,2-dione => cathinone
5. A(H2) + cathinone => (+)-norpseudoephedrine + A
6. SAM + (+)-norpseudoephedrine => 2 H+ + pseudoephedrine + SAH
7. cathinone + A(H2) => A + (-)-norephedrine
8. SAM + (-)-norephedrine => SAH + 2 H+ + (-)-ephedrine

The pathway described above is: ephedrine biosynthesis

Identifier: PWY-5883
